An enzyme

## Reaction
* a beta-D-glucuronoside + H2O = D-glucuronate + an alcohol

## Reactions in KEGG
* Bilirubin beta-diglucuronide + 2 H2O + 3 Reduced acceptor <=> D-Urobilinogen + 2 D-Glucuronate + 3 Acceptor (R04979)
* Luteolin 7-O-[beta-D-glucuronosyl-(1->2)-beta-D-glucuronide]-4'-O-beta-D-glucuronide + H2O <=> Luteolin 7-O-[beta-D-glucuronosyl-(1->2)-beta-D-glucuronide] + D-Glucuronate (R08127)
* H2O + beta-D-Glucuronoside <=> D-Glucuronate + Alcohol (R01478)
* G13040 + H2O <=> G09660 + D-Glucuronate (R07818)
* SN38 glucuronide + H2O <=> SN-38 + D-Glucuronate (R08260)
* G00526 + H2O <=> G00711 + D-Glucuronate (R10830)

## Substrates
* beta-D-glucuronoside; H2O

## Products
* D-glucuronate; alcohol

## Pathways
* Pentose and glucuronate interconversions (map00040)
* Ascorbate and aldarate metabolism (map00053)
* Glycosaminoglycan degradation (map00531)
* Porphyrin metabolism (map00860)
* Flavone and flavonol biosynthesis (map00944)
* Drug metabolism - other enzymes (map00983)
* Metabolic pathways (map01100)
* Biosynthesis of secondary metabolites (map01110)

The enzyme described above: beta-glucuronidase
EC 3.2.1.31
Class: Hydrolases > Glycosylases > Glycosidases, i.e. enzymes that hydrolyse O- and S-glycosyl compounds
Systematic name: beta-D-glucuronoside glucuronosohydrolase
Also called: beta-glucuronide glucuronohydrolase glucuronidase; exo-beta-D-glucuronidase; ketodase

## Orthologs
* klotho (KL, K14756): human KL
* beta-glucuronidase (uidA, GUSB, K01195): human GUSB; E. coli uidA

## History
* EC 3.2.1.31 created 1961

## References
* Diez T and Cabezas JA. Properties of two molecular forms of beta-glucuronidase from the mollusc Littorina littorea L. Eur J Biochem 93:301-311 (1978)
* DOYLE ML et al. Production and properties of bacterial beta-glucuronidase. J Biol Chem 217:921-30 (1955) PMID:13271452
* FISHMAN WH. Not Available Adv Enzymol Relat Subj Biochem 16:361-409 (1955) PMID:14376216
* Levvy GA and Marsh CA. beta-Glucuronidase. In: Boyer PD, Lardy H, Myrback K (eds). The Enzymes. 2nd ed. Vol. 4. New York: Academic Press; 1960. p. 397-407.
* WAKABAYASHI M and FISHMAN WH. The comparative ability of beta-glucuronidase preparations (liver, Escherichia coli, Helix pomatia, and Patella vulgata) to hydrolyze certain steroid glucosiduronic acids. J Biol Chem 236:996-1001 (1961) PMID:13782588
